MNXR150792: 11-oxo-beta-amyrin 30-oxidase

Reaction: glycyrrhetinate + 3 an oxidized flavin + 4 H2O = 11-oxo-beta-amyrin + 3 a reduced flavin + 3 O2
Not balanced or not checked.
Compounds:
- glycyrrhetinate (MNXM1365666; chebi:17573), C30H45O4, charge -1, SMILES CC1(C)[C@@H](O)CC[C@]2(C)[C@H]3C(=O)C=C4[C@@H]5C[C@@](C)(C(=O)[O-])CC[C@]5(C)CC[C@@]4(C)[C@]3(C)CC[C@@H]12
- an oxidized flavin (MNXM729100; chebi:60531), C12H8N4O2*, charge -1, SMILES [*]N1C2=CC(C)=C(C)C=C2N=C2C(=O)[N-]C(=O)N=C21
- H2O (WATER; mnx:WATER), H2O, charge 0, SMILES [H]O[H]
- 11-oxo-beta-amyrin (MNXM1371461; metacycM:CPD-13667), C30H48O2, charge 0, SMILES CC1(C)CC[C@]2(C)CC[C@]3(C)C(=CC(=O)C4[C@@]5(C)CC[C@H](O)C(C)(C)C5CC[C@]43C)C2C1
- a reduced flavin (MNXM728238; chebi:62787), C12H11N4O2*, charge 0, SMILES [*]N1C2=CC(C)=C(C)C=C2NC2=C1NC(=O)NC2=O
- O2 (MNXM735438; chebi:15379), O2, charge 0, SMILES O=O
EC numbers: 1.14.14.115 (11-oxo-beta-amyrin 30-oxidase)

The same reaction in each source database:
- MetaCyc RXN-13506: 11-oxo-beta-amyrin + 3 a reduced [NADPH-hemoprotein reductase] + 3 dioxygen => glycyrrhetinate + 3 an oxidized [NADPH-hemoprotein reductase] + 4 H2O + H+
